A compound

Properties:
- Formula: C16H22Cl2N2O
- Exact mass: 328.1109
- Mol weight: 329.26

Classification:
- Narcotics and psychotropics in Japan [br08308.html] > Narcotics by Cabinet Order Article 1 (163 substances)

Name of this compound: 3,4-Dichloro-N-[(1-dimethylaminocyclohexyl)methyl]benzamide
KEGG compound C22729
Also called: AH-7921

Cross-references:
- CAS: 55154-30-8
- PubChem: 497620084
